TANC2 (Homo sapiens): relations recorded in Comparative Toxicogenomics Database
Gene-to-gene relations here were derived automatically, often by joining two papers through a shared chemical. They need not mean that one gene acts on the other.

TANC2 has its expression controlled by NOG [PMID 27188386]; TGFB1 [PMID 30165855].
TANC2 has its state changed by AQP7 [PMID 11972053, 32406909]; AQP9 [PMID 11972053, 19341753, 32406909]; AS3MT [PMID 28537708, 32406909]; CTSL [PMID 23968587, 32406909]; GSTO1 [PMID 16930657, 32406909]; PNP [PMID 12928150, 19248796, 32406909]; SLCO1B1 [PMID 16479312, 32406909].
TANC2 is affected by (-)-epigallocatechin 3-gallate [PMID 22079256]; 17beta-estradiol [PMID 23019147, 30165855]; 2,2',4,4'-Tetrabromodiphenyl ether [PMID 19095052]; Aflatoxin B2 alpha [PMID 30157460]; Arsenic [PMID 25304211]; Arsenic Trioxide [PMID 20458559]; Delta(9)-tetrahydrocannabinol [PMID 29691375]; Enterolactone [PMID 19167446]; FR900359 [PMID 37730182]; N(alpha)-methyl-L-tryptophan [PMID 31054353]; aflatoxin B1 [PMID 20106945]; aristolochic acid A [PMID 33212167]; arsenite(3-) [PMID 32406909]; benzo[a]pyrene [PMID 21714911, 27901495, 30157460]; benzo[a]pyrene diol epoxide I [PMID 19150397]; benzo[e]pyrene [PMID 30157460]; birabresib [PMID 35486664]; bis(2-ethylhexyl) phthalate [PMID 31163220]; bisphenol A [PMID 31601247]; cadmium atom [PMID 35301059]; cisplatin [PMID 19561079, 27392435]; coumarin [PMID 35688186]; coumestrol [PMID 19167446]; cyclosporin A [PMID 20106945]; dorsomorphin [PMID 27188386].
TANC2 is affected by fulvestrant [PMID 31601247]; leflunomide [PMID 28988120]; methapyrilene [PMID 30157460]; methylmercury chloride [PMID 23103053, 23179753, 28001369]; ozone [PMID 35430440]; paracetamol [PMID 29067470]; phenylmercury acetate [PMID 26272509, 27188386]; potassium chromate [PMID 22079256]; silicon dioxide [PMID 25351596]; sodium arsenite [PMID 30528433]; sulforaphane [PMID 31838189]; thimerosal [PMID 27188386]; trichostatin A [PMID 24935251, 26272509, 27188386]; urethane [PMID 28818685]; valproic acid [PMID 23527032, 24383497, 24935251, 26272509, 27188386, 29427782]; vorinostat [PMID 27188386]; xylitol [PMID 32275922].
TANC2 is in a complex with G3BP1.